MNXR176004: NAD+-diphthamide ADP-ribosyltransferase

Reaction: H(+) + nicotinamide + N-(ADP-D-ribosyl)diphthamide-[translation elongation factor 2] = DIPHTHAMIDE + NAD(+)
Mass and charge balanced.
EC numbers: 2.4.2.36 (NAD(+)--diphthamide ADP-ribosyltransferase)

The same reaction in each source database:
- ModelSEED rxn21737 (NAD+-diphthamide ADP-ribosyltransferase; ADP-ribosyltransferase; NAD+:peptide-diphthamide N-(ADP-D-ribosyl)transferase; NAD-diphthamide ADP-ribosyltransferase; RXN-11372.c; mono(ADPribosyl)transferase): NAD + DIPHTHAMIDE = Nicotinamide + CPD-12345
- ModelSEED rxn38330 (RXN-11372.e; ADP-ribosyltransferase; NAD+-diphthamide ADP-ribosyltransferase; NAD+:peptide-diphthamide N-(ADP-D-ribosyl)transferase; NAD-diphthamide ADP-ribosyltransferase; mono(ADPribosyl)transferase): NAD + DIPHTHAMIDE = Nicotinamide + CPD-12345
